EIF5: pathway-derived functional interactions
Reactome functional interaction network. Organism: Homo sapiens.

EIF5 acts on [activation, predicted] EIF2S3B.
EIF5 acts on [activation, shared input] EIF1AX, EIF2S1, EIF2S2, EIF2S3, EIF3A, EIF3B, EIF3C, EIF3D, EIF3E, EIF3F, EIF3G, EIF3H, EIF3I, EIF3J, EIF3K, EIF3L, EIF3M, EIF4A1, EIF4A2, EIF4B, EIF4E, EIF4G1, EIF4H, FAU, RPS10, RPS11, RPS12, RPS13, RPS14, RPS15, RPS15A, RPS16, RPS17, RPS18, RPS19, RPS2, RPS20, RPS21, RPS23, RPS24, RPS25, RPS26, RPS27, RPS27A, RPS28, RPS29, RPS3, RPS3A, RPS4X, RPS4Y1, RPS5, RPS6, RPS7, RPS8, RPS9, RPSA.